A mathematical model (Homo sapiens)

Compartments: SPIKE_cell

Species
- Active_CHEK2: GeneID 11200
- Active_E2F1: GeneID 1869
- Active_CDKN2A: GeneID 1029
- Active_CDKN1A: GeneID 1026
- Active_HUS1: GeneID 3364
- Active_BLM: GeneID 641
- Active_CDK1: GeneID 983
- Active_GADD45A: GeneID 1647
- Active_UHRF1: GeneID 29128
- Active_POLA1: GeneID 5422
- Active_RAD51: GeneID 5888
- Active_TK1: GeneID 7083
- Active_PCNA: GeneID 5111
- Active_TRIM28: GeneID 10155
- Active_CCND1: GeneID 595
- Active_YY1: GeneID 7528
- Active_MCM6: GeneID 4175
- Active_MCM5: GeneID 4174
- Active_BTG2: GeneID 7832
- Active_MLH1: GeneID 4292
- Active_RAD9A: GeneID 5883
- Active_CHEK1: GeneID 1111
- Active_RFC1: GeneID 5981
- Active_CDK2: GeneID 1017
- Active_TOP2A: GeneID 7153
- Active_MDM2: GeneID 4193
- Active_CDK4: GeneID 1019
- Active_GMNN: GeneID 51053
- Active_RB1: GeneID 5925
- Active_TP53: GeneID 7157
- Active_MYBL2: GeneID 4605
- Active_DHFR: GeneID 1719
- Active_MCM10: GeneID 55388
- Active_CCNB2: GeneID 9133
- Active_CDC25A: GeneID 993
- Active_CDC6: GeneID 990
- Active_ATR: GeneID 545
- Active_RAD1: GeneID 5810
- Active_ATM: GeneID 472
- Active_RBL2: GeneID 5934
- Active_CCND2: GeneID 894
- Active_RBL1: GeneID 5933
- Active_CCNB1: GeneID 891
- Active_CCNE1: GeneID 898
- Active_MYC: GeneID 4609
- Active_CCND3: GeneID 896
- Active_E2F2: GeneID 1870
- Active_E2F3: GeneID 1871
- Active_SWI/SNF: symbol Active_SWI_SNF
- Active_911: symbol Active_911_complex; GeneID 5810; GeneID 5883; GeneID 3364
- Active_Origion Recognition Complex: symbol Active_ORC
- Active_Cyclin E - CDK2: symbol Active_CycE_Cdk2; GeneID 898; GeneID 1017
- Active_CycA-Cdk2: symbol Active_CycA_Cdk2; GeneID 1017
- Active_CyclinB-Cdc2 (CDK1)- M-phase-promoting factor (MPF): symbol Active_CycB_Cdc2; GeneID 983; GeneID CEN:F-329953
- Active_CyclinD-CDK4: symbol Active_CycD_Cdk4; GeneID TAU:F-000006; GeneID 1019
- Active_pre_Replication Complex: symbol Active_pre_RC; GeneID 990; GeneID 4174; GeneID 4175; GeneID 55388
- Active_Anaphase promoting complex / Cdh1 activator: symbol Active_APC_Cdh1
- Active_chromatin assembly factor 1: symbol Active_CAF_1
- Active_Replication Factor C: symbol Active_RFC; GeneID 5981
- Active_Anaphase promoting complex / cdc20 activator: symbol Active_APC_cdc20
- Active_minichromosome maintenance complex: symbol Active_MCM; GeneID 4174; GeneID 4175; GeneID 55388
- CyclinD: symbol CycD; GeneID 595; GeneID 894; GeneID 896
- E2F1-3: symbol E2F1_3; GeneID 1869; GeneID 1870; GeneID 1871
- retinoblastoma pocket proteins: symbol RB_Family; GeneID 5933; GeneID 5934; GeneID 5925
- Cyclin B: symbol CycB; GeneID 891; GeneID 9133
- NonActive_CyclinB-Cdc2 (CDK1)- M-phase-promoting factor (MPF): symbol NonActive_CycB_Cdc2; GeneID 983; GeneID CEN:F-329953
- NonActive_chromatin assembly factor 1: symbol NonActive_CAF_1
- NonActive_Replication Factor C: symbol NonActive_RFC; GeneID 5981
- NonActive_PCNA: GeneID 5111
- NonActive_POLA1: GeneID 5422
- NonActive_TP53: GeneID 7157
- NonActive_CycA-Cdk2: symbol NonActive_CycA_Cdk2; GeneID 1017
- NonActive_TRIM28: GeneID 10155
- NonActive_MDM2: GeneID 4193
- NonActive_CDK2: GeneID 1017
- NonActive_RFC1: GeneID 5981
- NonActive_pre_Replication Complex: symbol NonActive_pre_RC; GeneID 990; GeneID 4174; GeneID 4175; GeneID 55388
- NonActive_Cyclin E - CDK2: symbol NonActive_CycE_Cdk2; GeneID 898; GeneID 1017
- NonActive_CyclinD-CDK4: symbol NonActive_CycD_Cdk4; GeneID TAU:F-000006; GeneID 1019
- NonActive_GMNN: GeneID 51053
- NonActive_CDC25A: GeneID 993
- NonActive_CHEK1: GeneID 1111
- NonActive_Anaphase promoting complex / Cdh1 activator: symbol NonActive_APC_Cdh1
- NonActive_911: symbol NonActive_911_complex; GeneID 5810; GeneID 5883; GeneID 3364
- NonActive_RB1: GeneID 5925
- NonActive_CHEK2: GeneID 11200
- NonActive_CDK1: GeneID 983
- NonActive_CCND1: GeneID 595
- NonActive_CDC6: GeneID 990
- NonActive_E2F1: GeneID 1869
- NonActive_E2F2: GeneID 1870
- NonActive_E2F3: GeneID 1871
- mRNA_CDKN1A: GeneID 1026
- mRNA_GADD45A: GeneID 1647
- mRNA_CDC25A: GeneID 993
- mRNA_CCNB1: GeneID 891
- mRNA_CDK1: GeneID 983
- mRNA_CDK4: GeneID 1019
- mRNA_BTG2: GeneID 7832
- mRNA_TOP2A: GeneID 7153
- mRNA_MCM10: GeneID 55388
- mRNA_PCNA: GeneID 5111
- mRNA_DHFR: GeneID 1719
- mRNA_TK1: GeneID 7083
- mRNA_CCNE1: GeneID 898
- mRNA_CCND1: GeneID 595
- mRNA_MYBL2: GeneID 4605
- mRNA_RB1: GeneID 5925
- mRNA_CDKN2A: GeneID 1029
- mRNA_MCM6: GeneID 4175
- mRNA_CDC6: GeneID 990
- mRNA_MCM5: GeneID 4174
- mRNA_E2F1: GeneID 1869
- mRNA_RAD51: GeneID 5888
- mRNA_MYC: GeneID 4609
- mRNA_MLH1: GeneID 4292
- mRNA_UHRF1: GeneID 29128

Reactions
1. SWI/SNF_containment: (nothing) => Active_SWI/SNF
2. 911_containment: Active_RAD1 + Active_RAD9A + Active_HUS1 <=> Active_911
3. Origion Recognition Complex_containment: (nothing) => Active_Origion Recognition Complex
4. Cyclin E - CDK2_containment: Active_CCNE1 + Active_CDK2 <=> Active_Cyclin E - CDK2
5. CycA-Cdk2_containment: Active_CDK2 <=> Active_CycA-Cdk2
6. CyclinB-Cdc2 (CDK1)- M-phase-promoting factor (MPF)_containment: Active_CDK1 <=> Active_CyclinB-Cdc2 (CDK1)- M-phase-promoting factor (MPF)
7. CyclinD-CDK4_containment: Active_CDK4 <=> Active_CyclinD-CDK4
8. pre_Replication Complex_containment: Active_CDC6 + Active_MCM5 + Active_MCM6 + Active_MCM10 <=> Active_pre_Replication Complex
9. Anaphase promoting complex / Cdh1 activator_containment: (nothing) => Active_Anaphase promoting complex / Cdh1 activator
10. chromatin assembly factor 1_containment: (nothing) => Active_chromatin assembly factor 1
11. Replication Factor C_containment: Active_RFC1 <=> Active_Replication Factor C
12. Anaphase promoting complex / cdc20 activator_containment: (nothing) => Active_Anaphase promoting complex / cdc20 activator
13. minichromosome maintenance complex_containment: Active_MCM5 + Active_MCM6 + Active_MCM10 <=> Active_minichromosome maintenance complex
14. Regulation_of_CDKN1A_on_CycB-Cdc2_using_Physical Interaction (conformational transition): NonActive_CyclinB-Cdc2 (CDK1)- M-phase-promoting factor (MPF) => Active_CyclinB-Cdc2 (CDK1)- M-phase-promoting factor (MPF)
   inhibitor: Active_CDKN1A
15. Regulation_of_BLM_on_CAF-1_using_Physical Interaction (conformational transition): NonActive_chromatin assembly factor 1 => Active_chromatin assembly factor 1
   catalyst: Active_BLM
16. Regulation_of_CycB-Cdc2_on_RFC_using_Phosphorylation (phosphorylation): NonActive_Replication Factor C => Active_Replication Factor C
   inhibitor: Active_CyclinB-Cdc2 (CDK1)- M-phase-promoting factor (MPF)
17. Regulation_of_PCNA_on_CAF-1_using_Physical Interaction (conformational transition): NonActive_chromatin assembly factor 1 => Active_chromatin assembly factor 1
   modifier: Active_PCNA
18. Regulation_of_RFC_on_PCNA_using_Physical Interaction (conformational transition): NonActive_PCNA => Active_PCNA
   catalyst: Active_Replication Factor C
19. Regulation_of_MCM10_on_POLA1_using_Physical Interaction (conformational transition): NonActive_POLA1 => Active_POLA1
   catalyst: Active_MCM10
20. Regulation_of_ATR_on_TP53_using_Phosphorylation (phosphorylation): NonActive_TP53 => Active_TP53
   catalyst: Active_ATR
21. Regulation_of_CDKN1A_on_CycA-Cdk2_using_Physical Interaction (conformational transition): NonActive_CycA-Cdk2 => Active_CycA-Cdk2
   inhibitor: Active_CDKN1A
22. Regulation_of_ATM_on_TRIM28_using_Phosphorylation (phosphorylation): NonActive_TRIM28 => Active_TRIM28
   inhibitor: Active_ATM
23. Regulation_of_CDKN2A_on_MDM2_using_Physical Interaction (conformational transition): NonActive_MDM2 => Active_MDM2
   inhibitor: Active_CDKN2A
24. Regulation_of_MDM2_on_TP53_using_Physical Interaction (conformational transition): NonActive_TP53 => Active_TP53
   inhibitor: Active_MDM2
25. Regulation_of_CDC25A_on_CDK2_using_Dephosphorylation (dephosphorylation): NonActive_CDK2 => Active_CDK2
   catalyst: Active_CDC25A
26. Regulation_of_HUS1_on_PCNA_using_Physical Interaction (conformational transition): NonActive_PCNA => Active_PCNA
   catalyst: Active_HUS1
27. Regulation_of_ATM_on_TP53_using_Phosphorylation (phosphorylation): NonActive_TP53 => Active_TP53
   catalyst: Active_ATM
28. Regulation_of_PCNA_on_RFC1_using_Physical Interaction (conformational transition): NonActive_RFC1 => Active_RFC1
   catalyst: Active_PCNA
29. Regulation_of_GMNN_on_pre_RC_using_Physical Interaction (conformational transition): NonActive_pre_Replication Complex => Active_pre_Replication Complex
   inhibitor: Active_GMNN
30. Regulation_of_CDKN1A_on_CycE-Cdk2_using_Physical Interaction (conformational transition): NonActive_Cyclin E - CDK2 => Active_Cyclin E - CDK2
   inhibitor: Active_CDKN1A
31. Regulation_of_CDKN2A_on_CycD-Cdk4_using_Physical Interaction (conformational transition): NonActive_CyclinD-CDK4 => Active_CyclinD-CDK4
   inhibitor: Active_CDKN2A
32. Regulation_of_APC-cdc20_on_GMNN_using_Ubiquitination (ubiquitination): NonActive_GMNN => Active_GMNN
   inhibitor: Active_Anaphase promoting complex / cdc20 activator
33. Regulation_of_CHEK1_on_CDC25A_using_Phosphorylation (phosphorylation): NonActive_CDC25A => Active_CDC25A
   inhibitor: Active_CHEK1
34. Regulation_of_CDC25A_on_CycB-Cdc2_using_Dephosphorylation (dephosphorylation): NonActive_CyclinB-Cdc2 (CDK1)- M-phase-promoting factor (MPF) => Active_CyclinB-Cdc2 (CDK1)- M-phase-promoting factor (MPF)
   catalyst: Active_CDC25A
35. Regulation_of_ATR_on_CHEK1_using_Phosphorylation (phosphorylation): NonActive_CHEK1 => Active_CHEK1
   catalyst: Active_ATR
36. Regulation_of_CHEK2_on_CDC25A_using_Phosphorylation (phosphorylation): NonActive_CDC25A => Active_CDC25A
   inhibitor: Active_CHEK2
37. Regulation_of_CycA-Cdk2_on_APC-Cdh1_using_Phosphorylation (phosphorylation): NonActive_Anaphase promoting complex / Cdh1 activator => Active_Anaphase promoting complex / Cdh1 activator
   inhibitor: Active_CycA-Cdk2
38. Regulation_of_ATR_on_911-complex_using_Phosphorylation (phosphorylation): NonActive_911 => Active_911
   catalyst: Active_ATR
39. Regulation_of_YY1_on_RB1_using_Physical Interaction (conformational transition): NonActive_RB1 => Active_RB1
   modifier: Active_YY1
40. Regulation_of_GADD45A_on_CycB-Cdc2_using_Physical Interaction (conformational transition): NonActive_CyclinB-Cdc2 (CDK1)- M-phase-promoting factor (MPF) => Active_CyclinB-Cdc2 (CDK1)- M-phase-promoting factor (MPF)
   inhibitor: Active_GADD45A
41. Regulation_of_ATM_on_CHEK2_using_Phosphorylation (phosphorylation): NonActive_CHEK2 => Active_CHEK2
   catalyst: Active_ATM
42. Regulation_of_CDC25A_on_CDK1_using_Dephosphorylation (dephosphorylation): NonActive_CDK1 => Active_CDK1
   catalyst: Active_CDC25A
43. Regulation_of_BTG2_on_CCND1_using_Other: NonActive_CCND1 => Active_CCND1
   inhibitor: Active_BTG2
44. Regulation_of_APC-Cdh1_on_CDC6_using_Ubiquitination (ubiquitination): NonActive_CDC6 => Active_CDC6
   inhibitor: Active_Anaphase promoting complex / Cdh1 activator
45. Regulation_of_CycA-Cdk2_on_CDC6_using_Phosphorylation (phosphorylation): NonActive_CDC6 => Active_CDC6
   inhibitor: Active_CycA-Cdk2
46. Regulation_of_CDKN1A_on_PCNA_using_Physical Interaction (conformational transition): NonActive_PCNA => Active_PCNA
   inhibitor: Active_CDKN1A
47. Regulation_of_RB1_on_E2F1_using_Physical Interaction (conformational transition): NonActive_E2F1 => Active_E2F1
   inhibitor: Active_RB1
48. Regulation_of_RB1_on_E2F2_using_Physical Interaction (conformational transition): NonActive_E2F2 => Active_E2F2
   inhibitor: Active_RB1
49. Regulation_of_RB1_on_E2F3_using_Physical Interaction (conformational transition): NonActive_E2F3 => Active_E2F3
   inhibitor: Active_RB1
50. Regulation_of_TRIM28_on_CDKN1A_using_Transcription Regulation (transcription): mRNA_CDKN1A => Active_CDKN1A
   inhibitor: Active_TRIM28
51. Regulation_of_SWI/SNF_on_CDKN1A_using_Transcription Regulation (transcription): mRNA_CDKN1A => Active_CDKN1A
   catalyst: Active_SWI/SNF
52. Regulation_of_SWI/SNF_on_GADD45A_using_Transcription Regulation (transcription): mRNA_GADD45A => Active_GADD45A
   catalyst: Active_SWI/SNF
53. Regulation_of_TRIM28_on_GADD45A_using_Transcription Regulation (transcription): mRNA_GADD45A => Active_GADD45A
   inhibitor: Active_TRIM28
54. Regulation_of_MYC_on_CDC25A_using_Transcription Regulation (transcription): mRNA_CDC25A => NonActive_CDC25A
   catalyst: Active_MYC
55. Regulation_of_TP53_on_CDKN1A_using_Transcription Regulation (transcription): mRNA_CDKN1A => Active_CDKN1A
   catalyst: Active_TP53
56. Regulation_of_MYBL2_on_CCNB1_using_Transcription Regulation (transcription): mRNA_CCNB1 => Active_CCNB1
   catalyst: Active_MYBL2
57. Regulation_of_MYBL2_on_CDK1_using_Transcription Regulation (transcription): mRNA_CDK1 => NonActive_CDK1
   catalyst: Active_MYBL2
58. Regulation_of_TP53_on_GADD45A_using_Transcription Regulation (transcription): mRNA_GADD45A => Active_GADD45A
   catalyst: Active_TP53
59. Regulation_of_MYC_on_CDK4_using_Transcription Regulation (transcription): mRNA_CDK4 => Active_CDK4
   catalyst: Active_MYC
60. Regulation_of_TP53_on_BTG2_using_Transcription Regulation (transcription): mRNA_BTG2 => Active_BTG2
   catalyst: Active_TP53
61. Regulation_of_UHRF1_on_TOP2A_using_Transcription Regulation (transcription): mRNA_TOP2A => Active_TOP2A
   catalyst: Active_UHRF1
62. Regulation_of_E2F1_on_MCM10_using_Transcription Regulation (transcription): mRNA_MCM10 => Active_MCM10
   catalyst: Active_E2F1
63. Regulation_of_E2F2_on_MCM10_using_Transcription Regulation (transcription): mRNA_MCM10 => Active_MCM10
   catalyst: Active_E2F2
64. Regulation_of_E2F3_on_MCM10_using_Transcription Regulation (transcription): mRNA_MCM10 => Active_MCM10
   catalyst: Active_E2F3
65. Regulation_of_E2F1_on_PCNA_using_Transcription Regulation (transcription): mRNA_PCNA => NonActive_PCNA
   catalyst: Active_E2F1
66. Regulation_of_E2F2_on_PCNA_using_Transcription Regulation (transcription): mRNA_PCNA => NonActive_PCNA
   catalyst: Active_E2F2
67. Regulation_of_E2F3_on_PCNA_using_Transcription Regulation (transcription): mRNA_PCNA => NonActive_PCNA
   catalyst: Active_E2F3
68. Regulation_of_E2F1_on_DHFR_using_Transcription Regulation (transcription): mRNA_DHFR => Active_DHFR
   catalyst: Active_E2F1
69. Regulation_of_E2F2_on_DHFR_using_Transcription Regulation (transcription): mRNA_DHFR => Active_DHFR
   catalyst: Active_E2F2
70. Regulation_of_E2F3_on_DHFR_using_Transcription Regulation (transcription): mRNA_DHFR => Active_DHFR
   catalyst: Active_E2F3
71. Regulation_of_E2F1_on_TK1_using_Transcription Regulation (transcription): mRNA_TK1 => Active_TK1
   catalyst: Active_E2F1
72. Regulation_of_E2F2_on_TK1_using_Transcription Regulation (transcription): mRNA_TK1 => Active_TK1
   catalyst: Active_E2F2
73. Regulation_of_E2F3_on_TK1_using_Transcription Regulation (transcription): mRNA_TK1 => Active_TK1
   catalyst: Active_E2F3
74. Regulation_of_E2F1_on_CCNE1_using_Transcription Regulation (transcription): mRNA_CCNE1 => Active_CCNE1
   catalyst: Active_E2F1
75. Regulation_of_E2F2_on_CCNE1_using_Transcription Regulation (transcription): mRNA_CCNE1 => Active_CCNE1
   catalyst: Active_E2F2
76. Regulation_of_E2F3_on_CCNE1_using_Transcription Regulation (transcription): mRNA_CCNE1 => Active_CCNE1
   catalyst: Active_E2F3
77. Regulation_of_E2F1_on_CDC25A_using_Transcription Regulation (transcription): mRNA_CDC25A => NonActive_CDC25A
   catalyst: Active_E2F1
78. Regulation_of_E2F2_on_CDC25A_using_Transcription Regulation (transcription): mRNA_CDC25A => NonActive_CDC25A
   catalyst: Active_E2F2
79. Regulation_of_E2F3_on_CDC25A_using_Transcription Regulation (transcription): mRNA_CDC25A => NonActive_CDC25A
   catalyst: Active_E2F3
80. Regulation_of_E2F1_on_CCND1_using_Transcription Regulation (transcription): mRNA_CCND1 => NonActive_CCND1
   catalyst: Active_E2F1
81. Regulation_of_E2F2_on_CCND1_using_Transcription Regulation (transcription): mRNA_CCND1 => NonActive_CCND1
   catalyst: Active_E2F2
82. Regulation_of_E2F3_on_CCND1_using_Transcription Regulation (transcription): mRNA_CCND1 => NonActive_CCND1
   catalyst: Active_E2F3
83. Regulation_of_E2F1_on_MYBL2_using_Transcription Regulation (transcription): mRNA_MYBL2 => Active_MYBL2
   catalyst: Active_E2F1
84. Regulation_of_E2F2_on_MYBL2_using_Transcription Regulation (transcription): mRNA_MYBL2 => Active_MYBL2
   catalyst: Active_E2F2
85. Regulation_of_E2F3_on_MYBL2_using_Transcription Regulation (transcription): mRNA_MYBL2 => Active_MYBL2
   catalyst: Active_E2F3
86. Regulation_of_E2F1_on_CDK1_using_Transcription Regulation (transcription): mRNA_CDK1 => NonActive_CDK1
   catalyst: Active_E2F1
87. Regulation_of_E2F2_on_CDK1_using_Transcription Regulation (transcription): mRNA_CDK1 => NonActive_CDK1
   catalyst: Active_E2F2
88. Regulation_of_E2F3_on_CDK1_using_Transcription Regulation (transcription): mRNA_CDK1 => NonActive_CDK1
   catalyst: Active_E2F3
89. Regulation_of_E2F1_on_RB1_using_Transcription Regulation (transcription): mRNA_RB1 => NonActive_RB1
   catalyst: Active_E2F1
90. Regulation_of_E2F2_on_RB1_using_Transcription Regulation (transcription): mRNA_RB1 => NonActive_RB1
   catalyst: Active_E2F2
91. Regulation_of_E2F3_on_RB1_using_Transcription Regulation (transcription): mRNA_RB1 => NonActive_RB1
   catalyst: Active_E2F3
92. Regulation_of_E2F1_on_CCNB1_using_Transcription Regulation (transcription): mRNA_CCNB1 => Active_CCNB1
   catalyst: Active_E2F1
93. Regulation_of_E2F2_on_CCNB1_using_Transcription Regulation (transcription): mRNA_CCNB1 => Active_CCNB1
   catalyst: Active_E2F2
94. Regulation_of_E2F3_on_CCNB1_using_Transcription Regulation (transcription): mRNA_CCNB1 => Active_CCNB1
   catalyst: Active_E2F3
95. Regulation_of_E2F1_on_CDKN2A_using_Transcription Regulation (transcription): mRNA_CDKN2A => Active_CDKN2A
   catalyst: Active_E2F1
96. Regulation_of_E2F2_on_CDKN2A_using_Transcription Regulation (transcription): mRNA_CDKN2A => Active_CDKN2A
   catalyst: Active_E2F2
97. Regulation_of_E2F3_on_CDKN2A_using_Transcription Regulation (transcription): mRNA_CDKN2A => Active_CDKN2A
   catalyst: Active_E2F3
98. Regulation_of_E2F1_on_MCM6_using_Transcription Regulation (transcription): mRNA_MCM6 => Active_MCM6
   catalyst: Active_E2F1
99. Regulation_of_E2F2_on_MCM6_using_Transcription Regulation (transcription): mRNA_MCM6 => Active_MCM6
   catalyst: Active_E2F2
100. Regulation_of_E2F3_on_MCM6_using_Transcription Regulation (transcription): mRNA_MCM6 => Active_MCM6
   catalyst: Active_E2F3
101. Regulation_of_E2F1_on_CDC6_using_Transcription Regulation (transcription): mRNA_CDC6 => NonActive_CDC6
   catalyst: Active_E2F1
102. Regulation_of_E2F2_on_CDC6_using_Transcription Regulation (transcription): mRNA_CDC6 => NonActive_CDC6
   catalyst: Active_E2F2
103. Regulation_of_E2F3_on_CDC6_using_Transcription Regulation (transcription): mRNA_CDC6 => NonActive_CDC6
   catalyst: Active_E2F3
104. Regulation_of_E2F1_on_MCM5_using_Transcription Regulation (transcription): mRNA_MCM5 => Active_MCM5
   catalyst: Active_E2F1
105. Regulation_of_E2F2_on_MCM5_using_Transcription Regulation (transcription): mRNA_MCM5 => Active_MCM5
   catalyst: Active_E2F2
106. Regulation_of_E2F3_on_MCM5_using_Transcription Regulation (transcription): mRNA_MCM5 => Active_MCM5
   catalyst: Active_E2F3
107. Regulation_of_E2F1_on_E2F1_using_Transcription Regulation (transcription): mRNA_E2F1 => NonActive_E2F1
   catalyst: Active_E2F1
108. Regulation_of_E2F2_on_E2F1_using_Transcription Regulation (transcription): mRNA_E2F1 => NonActive_E2F1
   catalyst: Active_E2F2
109. Regulation_of_E2F3_on_E2F1_using_Transcription Regulation (transcription): mRNA_E2F1 => NonActive_E2F1
   catalyst: Active_E2F3
110. Regulation_of_E2F1_on_RAD51_using_Transcription Regulation (transcription): mRNA_RAD51 => Active_RAD51
   catalyst: Active_E2F1
111. Regulation_of_E2F2_on_RAD51_using_Transcription Regulation (transcription): mRNA_RAD51 => Active_RAD51
   catalyst: Active_E2F2
112. Regulation_of_E2F3_on_RAD51_using_Transcription Regulation (transcription): mRNA_RAD51 => Active_RAD51
   catalyst: Active_E2F3
113. Regulation_of_E2F1_on_MYC_using_Transcription Regulation (transcription): mRNA_MYC => Active_MYC
   catalyst: Active_E2F1
114. Regulation_of_E2F2_on_MYC_using_Transcription Regulation (transcription): mRNA_MYC => Active_MYC
   catalyst: Active_E2F2
115. Regulation_of_E2F3_on_MYC_using_Transcription Regulation (transcription): mRNA_MYC => Active_MYC
   catalyst: Active_E2F3
116. Regulation_of_E2F1_on_MLH1_using_Transcription Regulation (transcription): mRNA_MLH1 => Active_MLH1
   catalyst: Active_E2F1
117. Regulation_of_E2F2_on_MLH1_using_Transcription Regulation (transcription): mRNA_MLH1 => Active_MLH1
   catalyst: Active_E2F2
118. Regulation_of_E2F3_on_MLH1_using_Transcription Regulation (transcription): mRNA_MLH1 => Active_MLH1
   catalyst: Active_E2F3
119. Regulation_of_E2F1_on_UHRF1_using_Transcription Regulation (transcription): mRNA_UHRF1 => Active_UHRF1
   catalyst: Active_E2F1
120. Regulation_of_E2F2_on_UHRF1_using_Transcription Regulation (transcription): mRNA_UHRF1 => Active_UHRF1
   catalyst: Active_E2F2
121. Regulation_of_E2F3_on_UHRF1_using_Transcription Regulation (transcription): mRNA_UHRF1 => Active_UHRF1
   catalyst: Active_E2F3

This is DNA damage induced G1-S checkpoint (SPIKE map).

Organism: Homo sapiens

DNA damage activates Ataxia telangiectasia mutated (ATM) and/or ATM and Rad3-related (ATR) signaling kinases, which triggers a dual wave of checkpoint responses in the G1-S boundary: (i) ATM and ATR phosphorylates CHEK2 and CHEK1 transducer kinases respectively. Consequently, the CHEK kinase(s) phosphorylates their critical substrate, the CDC25A phosphatase, leading to its rapid ubiquitination and degradation. As the CDC25A role in the progress from G1 to S phase is to activate CDK1/2 (by dephosphorylation of inhibitory phosphorylations of these CDKs), the degradation of Cdc25A leads to halting the cell in G1. The execution of this cascade is relatively quick (20 to 30 minutes) but transient (lasting only several hours). (ii) ATM/ATR phosphorylates (directly or indirectly) both TP53 and its regulatory protein MDM2, which enhance TP53 stability and its DNA binding activity. To achieve G1-S checkpoint arrest, TP53 enhance the transcription of the cyclin-dependent kinase (Cdk) inhibitor p21/WAF1/CIP1 (CDKN1A). The p53-dependent G1-S arrest has been argued to be activated even by a single DNA double-strand break. The p53-dependent G1-S arrest is established slowly because of its transcription dependent. The SWI/SNF chromatin-remodeling complex is involved in the activation of p21(CDKN1A), and GAAD45A - another contributor of the G1-S arrest. ATM-mediated phosphorylation and inhibition of KAP1 (TRIM28) co-repressor enables the elevation of CDKN1A expression. CDKN1A inhibits the CycA-CDK2, CycE-CDK2, and CycB-CDC2 (CDK1) complexes, halting the cell in G1.